Isx (MGI:MGI:1918847)
GO-CAM causal activity model. Organism: Mus musculus.

Annotated activities:
- Isx has DNA-binding transcription repressor activity, RNA polymerase II-specific; input Isx [PMID 25701869]
- Isx has DNA-binding transcription repressor activity, RNA polymerase II-specific; input Bco1 [PMID 25701869]
- Isx acts causally upstream of or within regulation of vitamin A metabolic process [PMID 18093975]
- Isx acts causally upstream of or within regulation of transcription by RNA polymerase II (input Bco1) [PMID 18093975]
- Isx acts causally upstream of or within negative regulation of intestinal absorption [PMID 25701869]
- Isx has sequence-specific DNA binding; input Scarb1 [PMID 25701869]
- Isx has sequence-specific DNA binding; input Bco1 [PMID 25701869]
Other statements:
- Isx (located in nucleus) [PMID 25701869]